MNXR202388: reaction in the MetaNetX namespace

Reaction: 2 reduced [adrenodoxin] (MNXM1091352) + 18-hydroxycortisol (MNXM1369151) + O2 (MNXM735438) = 2 oxidized [adrenodoxin] (MNXM1091353) + 18-oxocortisol (MNXM1369153) + 2 H2O (WATER)
Not balanced or not checked.
Compounds:
- reduced [adrenodoxin] (MNXM1091352; rheaG:9998)
- 18-hydroxycortisol (MNXM1369151; chebi:89455), C21H30O6, charge 0, SMILES C[C@]12CCC(=O)C=C1CC[C@@H]1[C@@H]2[C@@H](O)C[C@@]2(CO)[C@H]1CC[C@]2(O)C(=O)CO
- O2 (MNXM735438; chebi:15379), O2, charge 0, SMILES O=O
- oxidized [adrenodoxin] (MNXM1091353; rheaG:9999)
- 18-oxocortisol (MNXM1369153; chebi:89213), C21H28O6, charge 0, SMILES C[C@]12CCC(=O)C=C1CC[C@@H]1[C@@H]2[C@@H](O)C[C@@]2(C=O)[C@H]1CC[C@]2(O)C(=O)CO
- H2O (WATER; mnx:WATER), H2O, charge 0, SMILES [H]O[H]

The same reaction in each source database:
- Rhea 76023: 18-hydroxycortisol + 2 reduced [adrenodoxin] + O2 + 2 H(+) = 18-oxocortisol + 2 oxidized [adrenodoxin] + 2 H2O
